SLT2
Saccharomyces cerevisiae, iPTMnet

Note: the organism is that of the substrates

Substrates (phosphorylation sites) (9):
- NAB2 (mRNA-binding protein NAB2): S180 (PhosphoGRID); T178 (PhosphoGRID); S180 (RLIMS-P); T178 (RLIMS-P); PMID 20823268
- SIR3 (chromatin-silencing protein SIR3): S275 (PhosphoGRID); PMID 12640455
- MKK2 (putative mitogen-activated protein kinase kinase MKK2): S50 (PhosphoGRID); PMID 17711850
- RLM1 (Rlm1p): S427 (PhosphoGRID); T439 (PhosphoGRID); PMID 12410835
- RCN2 (Rcn2p): S143 (PhosphoGRID); S150 (PhosphoGRID); S160 (PhosphoGRID); PMID 21177495, 17330950, 21126336, 11875433, 15665377, 17563356, 18407956, 19684113, 19779198, 19795423, 19823750, 20702584
- FPS1 (Fps1p): S537 (RLIMS-P); PMID 27607883
- CAF20 (Caf20p): S91 (PhosphoGRID); T102 (PhosphoGRID); PMID 17330950, 17563356, 18407956, 19779198, 19795423, 19823750, 20702584, 21126336, 21177495, 15665377
- SWI6 (transcriptional regulator SWI6): S238 (PhosphoGRID); S238 (RLIMS-P); PMID 20219973
- BCY1 (cAMP-dependent protein kinase regulatory subunit BCY1): T129 (RLIMS-P); PMID 20702584
